Text mining of the figure suggests these Homo sapiens genes: DIO1, COMT, CYP3A4
Text mining of the figure suggests these Mus musculus genes: 3B1, Dio1, Comt, cy, oh

Caption: The estrogen metabolic pathway is depicted. The top and bottom sections represent the extracellular space, and the middle section represents the intracellular space. The mitochondrial compartment is labeled in pink. Enzymes are labeled in green and estrogen metabolites are labeled in grey. Protein definitions with corresponding abbreviations and their associated genes are as follows: CDR=Aldo-keto reductase family 1 member C4 (Chlordecone reductase), coded by AKR1C4; 3-oxo-5-beta-steroid 4-dehydrogenase=3-oxo-5-beta-steroid 4-dehydrogenase, coded by AKR1D1; ASD=Arylsulfatase D, coded by ARSD; COMT=catechol-O-methyltransferase, coded by COMT; CYP11A=cytochrome P450, family 11, subfamily A, polypeptide 1, coded by CYP11A1; CYP11B1=cytochrome P450, family 11, subfamily B, polypeptide 1, coded by CYP11B1; CYP17=cytochrome P450, family 17, subfamily A, polypeptide 1, coded by CYP17A1; CYP19A1=Cytochrome P450 19A1, coded by CYP19A1; CYP1A1=cytochrome P450, family 1, subfamily A, polypeptide 1, coded by CYP1A1; CYP1A2=cytochrome P450, family 1, subfamily A, polypeptide 2, coded by CYP1A2; CYP1B1=Cytochrome P450 1B1, coded by CYP1B1; CYP3A4=cytochrome P450, family 3, subfamily A, polypeptide 4, coded by CYP3A4; 11-beta-HSD1=Corticosteroid 11-beta-dehydrogenase isozyme 1 (11-beta-hydroxysteroid dehydrogenase 1), coded by HSD11B1; 17-beta-HSD1=Estradiol 17-beta-dehydrogenase 1 (17-beta-hydroxysteroid dehydrogenase type 1), coded by HSD17B1; 17-beta-HSD3=hydroxysteroid (17-beta) dehydrogenase 3, coded by HSD17B3; 3-beta-HSD1=3 beta-hydroxysteroid dehydrogenase/Delta 5-->4-isomerase type 1, coded by HSD3B1; SRD5A1=steroid-5-alpha-reductase, alpha polypeptide 1 (3-oxo-5 alpha-steroid delta 4-dehydrogenase alpha 1), coded by SRD5A1; ASC=Steryl-sulfatase (Arylsulfatase C), coded by STS; EST-1=Estrogen sulfotransferase, coded by SULT1E1; SULT2B1=Sulfotransferase family cytosolic 2B member 1, coded by SULT2B1; UDPGT 2B11=UDP-glucuronosyltransferase 2B11, coded by UGT2B11. Two genes not in the figure but in the pathway analysis are ESR1=estrogen receptor 1, coded by ESR1; ESR2=estrogen receptor 2 (ER beta), coded by ESR2. Single nucleotide polymorphisms for these genes are derived from the Illumina platform array. Additional abbreviations for estrogen metabolites are as follows: OH=hydroxyl; Me=methoxy
Paper: Estrogen pathway polymorphisms in relation to primary open angle glaucoma: An analysis accounting for gender from the United States. Louis R. Pasquale, et al. Mol Vis. 2013;19:1471-1481. PMC3712669, F1
Pathway figure: The estrogen metabolic pathway is depicted
